Plec (MGI:MGI:1277961)
Organism: Mus musculus
Type: Gene Ontology causal activity model

Other statements:
- Plec (located in contractile muscle fiber) [direct assay: PMID 14627610]